MNXR178947: TRANS-RXNAVI-26524.ce.brachyexp.SEDOHEPTULOSE_SEDOHEPTULOSE

Reaction: PMF (MNXM01) [side 1] + sedoheptulose (MNXM1106099) [side 1] = PMF (MNXM01) [side 2] + sedoheptulose (MNXM1106099) [side 2]
Mass and charge balanced. Transport between compartments.

The same reaction in each source database:
- ModelSEED rxn29665 (TRANS-RXNAVI-26524.ce.brachyexp.SEDOHEPTULOSE_SEDOHEPTULOSE): H+ [outside] + Volemulose [outside] = H+ [inside] + Volemulose [inside]
